Photinus luciferin (cpd01776) in ModelSEED biochemistry

formula C11H7N2O3S2, charge -1, mass 279.0; SMILES O=C([O-])[C@H]1CSC(c2nc3ccc(O)cc3s2)=N1; InChIKey BJGNCJDXODQBOB-SSDOTTSWSA-M

Synonyms: (4S)-2-(6-hydroxy-1,3-benzothiazol-2-yl)-4,5-dihydro-1,3-thiazole-4-carboxylate; (S)-2-(6'-hydroxy-2'-benzothiazolyl)-2-thiazoline-4-carboxylate; (S)-4,5-Dihydro-2-(6-hydroxy-1,3-benzothiazol-2-yl)thiazole-4- carboxylic acid; (S)-4,5-Dihydro-2-(6-hydroxy-1,3-benzothiazol-2-yl)thiazole-4-carboxylic acid; (S)-4,5-Dihydro-2-(6-hydroxy-2-benzothiazolyl)-4-thiazolecarboxylic acid; D-2-(4-hydroxybenzothiazol-2-yl)-2-thiazoline acid; D-firefly luciferin; D-photinus luciferin

KEGG C02740; MetaCyc PHOTINUS-LUCIFERIN; ChEBI 58038

Formed in:
- H2O + D-firefly luciferyl-CoA => CoA + H+ + Photinus luciferin (rxn47914)
Consumed in:
- ATP + O2 + Photinus luciferin <=> CO2 + PPi + AMP + H+ + Oxidized Photinus luciferin + hn (rxn06563, EC 1.13.12.7)
- ATP + O2 + Photinus luciferin <=> CO2 + PPi + AMP + hn (rxn42254, EC 1.13.12.7)
- ATP + H+ + Photinus luciferin <=> PPi + (D-firefly luciferyl)adenylate (rxn47812)
- ATP + O2 + Photinus luciferin <=> CO2 + PPi + AMP + Oxidized Photinus luciferin + Sulfur-Acceptors (rxn48642)
- 3-phosphoadenylylsulfate + Photinus luciferin <=> Adenosine 3-5-bisphosphate + H+ + firefly D-sulfoluciferin (rxn54641)